Organism: Porphyromonas gingivalis (strain ATCC 33277 / DSM 20709 / CIP 103683 / JCM 12257 / NCTC 11834 / 2561)

Sub-pathway: 2-hydroxy-3-oxobutyl phosphate from D-ribulose 5-phosphate
Step 1 of 1: Riboflavin biosynthesis protein RibBA, gene ribBA (PGN_0643), UniProt B2RIG7, EC 4.1.99.12, 3.5.4.25
  D-ribulose 5-phosphate = (2S)-2-hydroxy-3-oxobutyl phosphate + formate + H(+) [RHEA:18457]
  GTP + 4 H2O = 2,5-diamino-6-hydroxy-4-(5-phosphoribosylamino)-pyrimidine + formate + 2 phosphate + 3 H(+) [RHEA:23704]
  Cofactors: Mg(2+), Mn(2+), Zn(2+)
  Evidence for the pathway: by sequence model

Sub-pathway: 5-amino-6-(D-ribitylamino)uracil from GTP
Step 1 of 4: Riboflavin biosynthesis protein RibBA, gene ribBA (PGN_0643), UniProt B2RIG7, EC 4.1.99.12, 3.5.4.25
  D-ribulose 5-phosphate = (2S)-2-hydroxy-3-oxobutyl phosphate + formate + H(+) [RHEA:18457]
  GTP + 4 H2O = 2,5-diamino-6-hydroxy-4-(5-phosphoribosylamino)-pyrimidine + formate + 2 phosphate + 3 H(+) [RHEA:23704]
  Cofactors: Mg(2+), Mn(2+), Zn(2+)
  Evidence for the pathway: by sequence model

Sub-pathway: riboflavin from 2-hydroxy-3-oxobutyl phosphate and 5-amino-6-(D-ribitylamino)uracil
Step 1 of 2: 6,7-dimethyl-8-ribityllumazine synthase, gene ribH (PGN_0901), UniProt B2RJ75, EC 2.5.1.78
  (2S)-2-hydroxy-3-oxobutyl phosphate + 5-amino-6-(D-ribitylamino)uracil = 6,7-dimethyl-8-(1-D-ribityl)lumazine + phosphate + 2 H2O + H(+) [RHEA:26152]
  Evidence for the pathway: by sequence model

Pathway: riboflavin biosynthesis (cofactor biosynthesis) in Porphyromonas gingivalis (strain ATCC 33277 / DSM 20709 / CIP 103683 / JCM 12257 / NCTC 11834 / 2561).
